Reaction: (S)-carnitine (MNXM1105736) + H(+) (MNXM1) = CO2 (MNXM13) + 2-methylcholine (MNXM4294)
Mass and charge balanced.

The same reaction in each source database:
- ModelSEED: H+ + D-Carnitine = CO2 + 2-Methylcholine

Names: Carnitine carboxy-lyase; R02398; carnitine decarboxylase
EC numbers: 4.1.1.42 (carnitine decarboxylase)
Source identifiers: ModelSEED rxn15332
MetaNetX MNXR173296
